Pathway: protein lipoylation via endogenous pathway
Organism: Xanthomonas campestris pv. campestris (strain B100)

Class: Protein modification

Sub-pathway: protein N(6)-(lipoyl)lysine from octanoyl-[acyl-carrier-protein]
Step 1 of 2: Octanoyltransferase, gene lipB (xcc-b100_0744), UniProt B0RNP8, EC 2.3.1.181
  octanoyl-[ACP] + L-lysyl-[protein] = N(6)-octanoyl-L-lysyl-[protein] + holo-[ACP] + H(+) [RHEA:17665]
  Location: Cytoplasm
  Evidence for the pathway: by sequence model
Step 2 of 2: Lipoyl synthase, gene lipA (xcc-b100_0745), UniProt B0RNP9, EC 2.8.1.8
  [[Fe-S] cluster scaffold protein carrying a second [4Fe-4S](2+) cluster] + N(6)-octanoyl-L-lysyl-[protein] + 2 oxidized [2Fe-2S]-[ferredoxin] + 2 S-adenosyl-L-methionine + 4 H(+) = [[Fe-S] cluster scaffold protein] + N(6)-[(R)-dihydrolipoyl]-L-lysyl-[protein] + 4 Fe(3+) + 2 hydrogen sulfide + 2 5'-deoxyadenosine + 2 L-methionine + 2 reduced [2Fe-2S]-[ferredoxin] [RHEA:16585]
  Cofactors: [4Fe-4S] cluster
  Location: Cytoplasm
  Evidence for the pathway: by sequence model
